yersiniabactin synthetase, thiazolinyl reductase component
KEGG ortholog K04785
Symbol: irp3, ybtU

Pathways
  Biosynthesis of siderophore group nonribosomal peptides (map01053)

Functional classification
  KEGG Orthology (KO) > Brite Hierarchies > Protein families: metabolism > Polyketide biosynthesis proteins
  Polyketide biosynthesis proteins > Nonribosomal peptide tailoring proteins > Reductase

Cross-references
  COG: COG4693

References
  Miller DA et al. Yersiniabactin synthetase: a four-protein assembly line producing the nonribosomal peptide/polyketide hybrid siderophore of Yersinia pestis. Chem Biol 9:333-44 (2002) doi:10.1016/s1074-5521(02)00115-1
